Pathway figure: Hypothesized mechanism of DS on learning and memory
Paper: Impaired Cognitive Function and Altered Hippocampal Synaptic Plasticity in Mice Lacking Dermatan Sulfotransferase Chst14/D4st1. Qifa Li, et al. Front Mol Neurosci. 2019;12:26. PMC6396735, Figure 5
Candidate Homo sapiens genes, from OCR of the figure and alias matching: BDNF, MTOR, RORC, NTRK2, PIK3CB, AKT3, AKT1, PIK3CA, PIK3R6, PIK3CD, PIK3CG, PIK3R3, AKT2, PIK3R4, PIK3R5

Caption: The hypothesized mechanism of DS on learning and memory. Binding of DS to BDNF leads to activation of BDNF activity. The BDNF-TrkB signaling activates Akt pathway, which stimulates mTOR signaling. This can lead, through regulation of p-S6, to increased translation and increased synaptic proteins, which contributes to synaptic plasticity.
